AMP biosynthesis via salvage pathway in Escherichia coli O157:H7

Class: Purine metabolism

Sub-pathway: AMP from ADP
Step 1 of 1: Adenylate kinase, gene adk (Z0591), UniProt P69442, EC 2.7.4.3
  AMP + ATP = 2 ADP [RHEA:12973]
  Location: Cytoplasm
  Evidence for the pathway: by sequence model

Sub-pathway: AMP from adenine
Step 1 of 1: Adenine phosphoribosyltransferase, gene apt (Z0586), UniProt Q8XD48, EC 2.4.2.7
  AMP + diphosphate = 5-phospho-alpha-D-ribose 1-diphosphate + adenine [RHEA:16609]
  Location: Cytoplasm
  Function: Catalyzes a salvage reaction resulting in the formation of AMP, that is energically less costly than de novo synthesis.
  Evidence for the pathway: by sequence model
